MNXR100300: Amino acid transporter (glu-L), mitochondrial

Reaction: PMF (MNXM01) [side 1] + L-glutamate (MNXM741173) [side 1] = PMF (MNXM01) [side 2] + L-glutamate (MNXM741173) [side 2]
Mass and charge balanced. Transport between compartments.

The same reaction in each source database:
- BiGG GLUt2m (Amino acid transporter (glu-L), mitochondrial): L-Glutamate [mitochondrion] + H+ [mitochondrion] = L-Glutamate [cytosol] + H+ [cytosol]
- BiGG GLUt2n (Glutamate nuclear transport via proton symport): L-Glutamate [nucleus] + H+ [nucleus] = L-Glutamate [cytosol] + H+ [cytosol]
- BiGG GLUt2r (L glutamate transport via proton symport reversible): L-Glutamate [cytosol] + H+ [cytosol] = L-Glutamate [extracellular] + H+ [extracellular]
- BiGG GLUt2rpp (L-glutamate transport via proton symport, reversible (periplasm)): L-Glutamate [cytosol] + H+ [cytosol] = L-Glutamate [periplasm] + H+ [periplasm]
- BiGG GLUt7 (L glutamate transport out via proton symport vacuolar): L-Glutamate [cytosol] + H+ [cytosol] = L-Glutamate [vacuole] + H+ [vacuole]
- BiGG GLUth (Amino acid transporter (glu-L), chloroplast): L-Glutamate [cytosol] + H+ [cytosol] = L-Glutamate [chloroplast] + H+ [chloroplast]
- MetaCyc RXN-14654 (Cotransport of L-glutamate and H+): 2 L-glutamate [outside] + 2 H+ [outside] <=> 2 L-glutamate [inside] + 2 H+ [inside]
- Rhea 70955: L-glutamate(in) + H(+)(in) = L-glutamate(out) + H(+)(out)
- ModelSEED rxn05297 (TRANS-RXNBWI-115637.ce.maizeexp.GLT_GLT; Amino acid transporter (glu-L); L-glutamate reversible transport via proton symport; L-glutamate transport in via proton symport; L-glutamate transport in/out via proton symporter; L-glutamate transport out via proton symport; L-glutamate transport via proton symport, reversible; L-glutamatetransportviaprotonsymport-reversible; aspartate-glutamate transporter AGC1; glutamate transport via proton symport): L-Glutamate [outside] + H+ [outside] = L-Glutamate [inside] + H+ [inside]
- ModelSEED rxn08631 (L-glutamate transport via proton symport, reversible (periplasm); Amino acid transporter (glu-L); GLUt2rpp; L-glutamate reversible transport via proton symport; L-glutamate transport in via proton symport; L-glutamate transport in/out via proton symporter; L-glutamate transport out via proton symport; L-glutamate transport via proton symport, reversible; L-glutamatetransportviaprotonsymport-reversible; aspartate-glutamate transporter AGC1; glutamate transport via proton symport): L-Glutamate [outside] + H+ [outside] = L-Glutamate [inside] + H+ [inside]
- ModelSEED rxn09751 (Mitochondrial aspartate-glutamate transporter AGC1; AGC1_1; Amino acid transporter (glu-L); L-glutamate reversible transport via proton symport; L-glutamate transport in via proton symport; L-glutamate transport in/out via proton symporter; L-glutamate transport out via proton symport; L-glutamate transport via proton symport, reversible; L-glutamatetransportviaprotonsymport-reversible; aspartate-glutamate transporter AGC1; glutamate transport via proton symport): L-Glutamate [inside] + H+ [inside] = L-Glutamate [outside] + H+ [outside]
- ModelSEED rxn09813 (glutamate nuclear transport via proton symport; Amino acid transporter (glu-L); GLUt2n; L-glutamate reversible transport via proton symport; L-glutamate transport in via proton symport; L-glutamate transport in/out via proton symporter; L-glutamate transport out via proton symport; L-glutamate transport via proton symport, reversible; L-glutamatetransportviaprotonsymport-reversible; aspartate-glutamate transporter AGC1; glutamate transport via proton symport): L-Glutamate [inside] + H+ [inside] = L-Glutamate [outside] + H+ [outside]
- ModelSEED rxn13303 (L-glutamate transport out via proton symport, vacuolar; Amino acid transporter (glu-L); GLUt7; L-glutamate reversible transport via proton symport; L-glutamate transport in via proton symport; L-glutamate transport in/out via proton symporter; L-glutamate transport out via proton symport; L-glutamate transport via proton symport, reversible; L-glutamatetransportviaprotonsymport-reversible; aspartate-glutamate transporter AGC1; glutamate transport via proton symport): L-Glutamate [outside] + H+ [outside] = L-Glutamate [inside] + H+ [inside]
- ModelSEED rxn34378 (Amino acid transporter (glu-L), chloroplast; Amino acid transporter (glu-L); L-glutamate reversible transport via proton symport; L-glutamate transport in via proton symport; L-glutamate transport in/out via proton symporter; L-glutamate transport out via proton symport; L-glutamate transport via proton symport, reversible; L-glutamatetransportviaprotonsymport-reversible; R_GLUth; aspartate-glutamate transporter AGC1; glutamate transport via proton symport): L-Glutamate [outside] + H+ [outside] = L-Glutamate [inside] + H+ [inside]
- ModelSEED rxn43863 (Cotransport of L-glutamate and H+): 2 L-Glutamate [outside] + 2 H+ [outside] = 2 L-Glutamate [inside] + 2 H+ [inside]
- VMH GLUt2: h [extracellular] + L-glutamate [extracellular] => h [cytosol] + L-glutamate [cytosol]
- VMH GLUt2m: h [cytosol] + L-glutamate [cytosol] => h [mitochondrion] + L-glutamate [mitochondrion]
- VMH GLUt2pp: h [periplasm] + L-glutamate [periplasm] => h [cytosol] + L-glutamate [cytosol]
- VMH GLUt2r: h [extracellular] + L-glutamate [extracellular] => h [cytosol] + L-glutamate [cytosol]
- VMH GLUt2rpp: h [periplasm] + L-glutamate [periplasm] => h [cytosol] + L-glutamate [cytosol]
